Proposed model for substance P-induced suppression of GABAergic transmission in the PAG
Substance P Drives Endocannabinoid-Mediated Disinhibition in a Midbrain Descending Analgesic Pathway. Geoffrey M. Drew, et al. J Neurosci. 2009 Jun 3;29(22):7220-7229. PMC6666465, F8

Proposed model for substance P-induced suppression of GABAergic transmission in the PAG. Substance P (SubP) activates NK1, NK2, and NK3 (NK1–3) receptors located on glutamatergic (GLU) neurons to elicit action potential (AP) generation via the opening of a nonselective cation conductance (Icat) and suppression of a G-protein-coupled inwardly rectifying K+ (GIRK) conductance (). The resultant action potential-driven glutamate release is sufficient to overwhelm neuronal glutamate transporters, presumably excitatory amino acid carrier 1 (EAAC1) (), and engage postsynaptic mGluR5s. Synthesis of the endocannabinoid 2-AG subsequently occurs via catalysis of diacylglycerol by a 1,2-diacylglycerol lipase (DAGL). 2-AG then acts as a retrograde messenger to activate presynaptic CB1Rs located on the terminals of GABAergic neurons and to reduce GABA release. Activation of this dual excitatory and disinhibitory mechanism in PAG-RVM projection neurons would be predicted to then facilitate activation of this descending pathway.

Possible Homo sapiens genes, matched automatically to the figure's text: TAC1, NKX2-1, TAC3, TACR3, CD160, B3GAT1, LCAT, CTNNBIP1, CNR1, SLC1A1, GRM5, PRDX1, PAG1
